Pre-Treatment of Recombinant Mouse MFG-E8 Downregulates LPS-Induced TNFA Production in Macrophages via STAT3-Mediated SOCS3 Activation
Pre-Treatment of Recombinant Mouse MFG-E8 Downregulates LPS-Induced TNF-α Production in Macrophages via STAT3-Mediated SOCS3 Activation. Monowar Aziz, et al. PLoS One. 2011;6(11):e27685. PMC3217009, F7

In macrophage cells, LPS triggers TLR4 pathway to activate NF-κB signals by promoting IκB degradation and nuclear translocation of p50 and RelA/p65 to enhance the target gene e.g., TNF-α transcription. In our current study, we demonstrated a non-canonical signaling where LPS may activate the phosphorylation of a ubiquitous transcription factor, STAT3 which in turn can further augment the down-stream signaling for TNF-α expression, since blocking STAT3 activation by Static dramatically reduced the LPS induced TNF-α production. In the biological system, the versatile function of STAT3 enabled it to generate both the inflammatory and anti-inflammatory signal transduction efficiently. Utilizing the STAT3 pathway, MFG-E8 can directly exert its anti-inflammatory effects towards downregulating the LPS-induced TNF-α production in macrophages via activating SOCS3. MFG-E8-induced SOCS3 may in turn target the NF-κB p65 component for ubiquitination and act as a negative regulator of LPS-mediated TLR4 signaling via NF-κB for TNF-α production.

Automatic matches of the figure's words to Homo sapiens gene names (unchecked): MFGE8, TLR4, SOCS3, TNF
